choline + NAD(+) = betaine aldehyde + NADH + H(+)
Rhea reaction RHEA:33051

Left side:
- choline: CHEBI:15354; formula C5H14NO, charge 1; SMILES C[N+](C)(C)CCO
- NAD(+) [NAD(1−)]: CHEBI:57540; formula C21H26N7O14P2, charge -1; SMILES NC(=O)c1ccc[n+]([C@@H]2O[C@H](COP(=O)([O-])OP(=O)([O-])OC[C@H]3O[C@@H](n4cnc5c(N)ncnc54)[C@H](O)[C@@H]3O)[C@@H](O)[C@H]2O)c1
Right side:
- betaine aldehyde: CHEBI:15710; formula C5H12NO, charge 1; SMILES C[N+](C)(C)CC=O
- NADH [NADH(2−)]: CHEBI:57945; formula C21H27N7O14P2, charge -2; SMILES NC(=O)C1=CN([C@@H]2O[C@H](COP(=O)([O-])OP(=O)([O-])OC[C@H]3O[C@@H](n4cnc5c(N)ncnc54)[C@H](O)[C@@H]3O)[C@@H](O)[C@H]2O)C=CC1
- H(+) [hydron]: CHEBI:15378; formula H, charge 1; SMILES [H+]
Reaction SMILES (left to right): C[N+](C)(C)CCO.NC(=O)C1=CC=C[N+]([C@@H]2O[C@H](COP(=O)([O-])OP(=O)([O-])OC[C@H]3O[C@@H](N4C=NC5=C4N=CN=C5N)[C@H](O)[C@@H]3O)[C@@H](O)[C@H]2O)=C1>>[H]C(=O)C[N+](C)(C)C.NC(=O)C1=CN([C@@H]2O[C@H](COP(=O)([O-])OP(=O)([O-])OC[C@H]3O[C@@H](N4C=NC5=C4N=CN=C5N)[C@H](O)[C@@H]3O)[C@@H](O)[C@H]2O)C=CC1.[H+]
Status: approved, chemically balanced.
Gene Ontology function: GO:0008812 choline dehydrogenase activity
Cross-references: MetaCyc RXN-6021; KEGG R08557
Comment: Reaction catalyzed by choline dehydrogenase (GbsB, B. subtilis)
Specific form of: choline + A = betaine aldehyde + AH2 (RHEA:17433)

Enzymes curated in Swiss-Prot (1 proteins, 1 organisms):
- Bacillus subtilis (strain 168): gbsB, Choline dehydrogenase (P71017; physiological direction left-to-right; curator inference; PMID:8752328)

Literature: PMID:8752328
